Receptor: Rara+Crabp2
Organism: Mus musculus

Ligands in cell-cell communication lists:
1. RA (made or released through Aldh1a1+Aldh1a7): listed by CellChatDB v2; RA signalling; non-protein signaling
2. RA (made or released through Aldh1a2): listed by CellChatDB v2; RA signalling; non-protein signaling
3. RA (made or released through Aldh1a3): listed by CellChatDB v2; RA signalling; non-protein signaling